Regulated entity: SPRY1
Type: protein
Organism: Homo sapiens
Identifier: O43609
Protein name: Protein sprouty homolog 1

Curated causal relations that act on it:
1. PTPN11 (Tyrosine-protein phosphatase non-receptor type 11) down-regulates SPRY1 by dephosphorylation.
  Evidence (PMID 16481357; Homo sapiens): These results identify sprouty proteins as in vivo targets of corkscrew/shp-2 tyrosine phosphatases and show how corkscrew/shp-2 proteins can promote rtk signaling by inactivating a feedback inhibitor.
2. hsa-mir-132-3p (microRNA) represses the expression of SPRY1 by post transcriptional regulation.
  Evidence (PMID 25945589; Homo sapiens, HUVEC cell): We found that miR-132 can significantly suppress the luciferase activity of Spry1 -3'UTR at 25 nmol/L, compared with scramble control miRNAs.